DEXI (Dexi homolog (mouse))
Signalling relations curated in SPIKE. Organism: Homo sapiens.

- Interacts with: GOLM1 (Y2H) [PMID 16169070]; TBCD (Y2H) [PMID 16169070]